MNXR167035: reaction in the MetaNetX namespace

Reaction: PMF (MNXM01) [side 1] + minocycline (MNXM727814) [side 2] = PMF (MNXM01) [side 2] + minocycline (MNXM727814) [side 1]
Mass and charge balanced. Transport between compartments.
Compounds:
- PMF (MNXM01; mnx:PMF), H, charge 1, SMILES [H+]
- minocycline (MNXM727814; chebi:77906), C23H27N3O7, charge 0, SMILES CN(C)C1=CC=C(O)C2=C1C[C@H]1C[C@H]3[C@H]([NH+](C)C)C([O-])=C(C(N)=O)C(=O)[C@@]3(O)C(O)=C1C2=O

The same reaction in each source database:
- Rhea 35163: minocycline(in) + H(+)(out) = minocycline(out) + H(+)(in)
